Urocortisone (cpd03251) in ModelSEED biochemistry

formula C21H32O5, charge 0, mass 364.0; SMILES C[C@]12CC[C@@H](O)C[C@H]1CC[C@@H]1[C@@H]2C(=O)C[C@@]2(C)[C@H]1CC[C@]2(O)C(=O)CO; InChIKey SYGWGHVTLUBCEM-ZIZPXRJBSA-N

Synonyms: Tetrahydrocortisone

KEGG C05470; MetaCyc UROCORTISONE

Formed in:
- NADPH + H+ + 4,5beta-Dihydrocortisone <=> NADP + Urocortisone (rxn03300, EC 1.1.1.50)
- NAD + Cortolone <=> NADH + H+ + Urocortisone (rxn03301, EC 1.1.1.53)
Consumed in:
- NAD + Urocortisone <=> NADH + H+ + 4,5beta-Dihydrocortisone (rxn03299, EC 1.1.1.50)